MNXR130602: 4-alpha-glucanotransferase

Reaction: maltoheptaose = D-glucose + maltooligosaccharide
Not balanced or not checked.
Compounds:
- maltoheptaose (MNXM1092276; chebi:62010), C42H72O36, charge 0, SMILES O=C[C@H](O)[C@@H](O)[C@H](O[C@H]1O[C@H](CO)[C@@H](O[C@H]2O[C@H](CO)[C@@H](O[C@H]3O[C@H](CO)[C@@H](O[C@H]4O[C@H](CO)[C@@H](O[C@H]5O[C@H](CO)[C@@H](O[C@H]6O[C@H](CO)[C@@H](O)[C@H](O)[C@H]6O)[C@H](O)[C@H]5O)[C@H](O)[C@H]4O)[C@H](O)[C@H]3O)[C@H](O)[C@H]2O)[C@H](O)[C@H]1O)[C@H](O)CO
- D-glucose (MNXM1364061; chebi:4167), C6H12O6, charge 0, SMILES OC[C@H]1OC(O)[C@H](O)[C@@H](O)[C@@H]1O
- maltooligosaccharide (MNXM61031; chebi:17593)
EC numbers: 2.4.1.25 (4-alpha-glucanotransferase)

The same reaction in each source database:
- SABIO-RK 11567: Maltoheptaose = D-Glucose + Malto-oligosaccharide
